Biosynthesis of cystobactamid 919-1, cystobactamid 919-2, cystobactamid 919-3 in Cystobacter sp. Cbv34

Organism: Cystobacter sp. Cbv34 (NCBI taxon 1679164)
Biosynthetic class: NRPS, Type I
Locus: KP836244.1
Annotation: completeness unknown, quality questionable.

Compounds
- cystobactamid 919-1: C46H45N7O14, 919.3024 Da; SMILES CC(C)OC1=C(C=CC(=C1)C(=O)O)NC(=O)C2=C(C(=C(C=C2)NC(=O)C3=CC=C(C=C3)NC(=O)[C@H]([C@@H](C(=O)N)NC(=O)C4=CC=C(C=C4)NC(=O)C5=CC=C(C=C5)[N+](=O)[O-])OC)OC(C)C)O; bioactivity: antibacterial; database ids pubchem:122367906
- cystobactamid 919-2: C46H45N7O14, 919.3024 Da; SMILES CC(C)OC1=C(C=CC(=C1)C(=O)O)NC(=O)C2=C(C(=C(C=C2)NC(=O)C3=CC=C(C=C3)NC(=O)[C@H]([C@@H](C(=O)N)OC)NC(=O)C4=CC=C(C=C4)NC(=O)C5=CC=C(C=C5)[N+](=O)[O-])OC(C)C)O; bioactivity: antibacterial; database ids pubchem:122367908
- cystobactamid 919-3: bioactivity: antibacterial

Assembly line
Modules named Unk have no recorded position, so they may be out of order or listed twice.
Module Unk01 on cysG (NRPS type1): adenylation selecting 3-hydroxy-para-aminobenzoic acid [Structure-based inference; Knock-out studies]
Module Unk02 on cysG (NRPS type1): adenylation selecting 2,3-dihydroxy-para-aminobenzoic acid [Structure-based inference; Knock-out studies]
Module Unk03 on cysH (NRPS type1): adenylation selecting asparagine [Structure-based inference; Mass spectrometry]
Module Unk04 on cysK (NRPS type1): adenylation selecting para-aminobenzoic acid [Structure-based inference [PMID 33727542, PMID 25510965]]
Module Unk05 on cysK (NRPS type1): adenylation selecting para-aminobenzoic acid [Structure-based inference [PMID 33727542, PMID 25510965]]
Module Unk06 on cysK (NRPS type1): adenylation
Module Unk07 on cysK (NRPS type1): adenylation selecting para-aminobenzoic acid [Structure-based inference [PMID 33727542, PMID 25510965]]
Module Unk08 on cysL (NRPS type1): adenylation selecting para-aminobenzoic acid

Genes, in cluster order
- cysT (AKP45383.1): CysT
- cysS (AKP45384.1): CysS. predicted role: other
- cysR (AKP45385.1): CysR. predicted role: biosynthetic, additional; domains AurF
- cysQ (AKP45386.1): CysQ
- cysP (AKP45388.1): CysP
- cysO (AKP45389.1): CysO. predicted role: other
- cysA (AKP45387.1): CysA. predicted role: biosynthetic, additional
- cysB (AKP45390.1): CysB. predicted role: biosynthetic, additional; domains Abhydrolase_6
- cysC (AKP45391.1): CysC
- cysD (AKP45392.1): CysD. predicted role: biosynthetic, additional
- cysE (AKP45393.1): CysE. predicted role: biosynthetic, additional; domain order Thioesterase
- cysF (AKP45394.1): CysF. predicted role: biosynthetic, additional
- cysG (AKP45395.1): CysG. predicted role: biosynthetic; domain order AMP-binding - PCP - Condensation_LCL - AMP-binding - PCP - Thioesterase
- cysH (AKP45396.1): CysH. predicted role: biosynthetic, additional; domain order AMP-binding - PCP
- cysI (AKP45397.1): CysI. domain order Aminotran_4
- cysJ (AKP45398.1): CysJ. predicted role: biosynthetic, additional; domain order TauD
- cysK (AKP45399.1): CysK. predicted role: biosynthetic; domain order AMP-binding - PCP - Condensation_LCL - AMP-binding - PCP - Condensation_LCL - AMP-binding - PCP - Condensation_LCL - AMP-binding - PCP - Condensation_LCL
- cysL (AKP45400.1): CysL. predicted role: biosynthetic, additional; domain order AMP-binding
- cysN (AKP45401.1): CysN
- AKP45402.1: nucleoporin
- AKP45403.1: hypothetical protein
- AKP45404.1: efflux ABC transporter
- AKP45405.1: ABC transporter permease
- AKP45406.1: ABC transporter ATP-binding protein. predicted role: transport

References: PMID 25510965, PMID 33727542